MNXR156760: Exchange reaction for des-isopropyl-dihydro-fluvastatin-tetranor-glucuronide in hepatic vein

Reaction: Des-isopropyl-dihydro-fluvastatin-tetranor-glucuronide (MNXM744703) [side 1] = Des-isopropyl-dihydro-fluvastatin-tetranor-glucuronide (MNXM744703) [side 2]
Mass and charge balanced. Transport between compartments.

The same reaction in each source database:
- BiGG EX_fvstetglu_e (Exchange reaction for des-isopropyl-dihydro-fluvastatin-tetranor-glucuronide in hepatic vein): Des-isopropyl-dihydro-fluvastatin-tetranor-glucuronide [model boundary] = Des-isopropyl-dihydro-fluvastatin-tetranor-glucuronide [extracellular]
- BiGG FVSTETGLUitr: Des-isopropyl-dihydro-fluvastatin-tetranor-glucuronide [endoplasmic reticulum] = Des-isopropyl-dihydro-fluvastatin-tetranor-glucuronide [cytosol]
- BiGG FVSTETGLUtev (Exit of des-isopropyl-dihydro-fluvastatin-tetranor-glucuronide into hepatic vein for excretion in urine): Des-isopropyl-dihydro-fluvastatin-tetranor-glucuronide [extracellular] = Des-isopropyl-dihydro-fluvastatin-tetranor-glucuronide [cytosol]
